A glycan

Properties
- Mass: 1801.6
- Composition: (Glc)11

This glycan is (Glc)11.
KEGG glycan G05065

Cross-references
- CCSD
- GlyTouCan: G21485BC
- JCGGDB: JCGG-STR011389
